MNXR130083: lactoylglutathione lyase

Reaction: 4-Phenylphenylglyoxal (MNXM164318) + glutathione (MNXM490899) = 4-Phenyl-S-mandelylglutathione (MNXM166468)
Not balanced or not checked.
EC numbers: 4.4.1.5 (lactoylglutathione lyase)

The same reaction in each source database:
- SABIO-RK 10831: Reduced glutathione + 4-Phenylphenylglyoxal = 4-Phenyl-S-mandelylglutathione
